# TIRAP mutation
KEGG variant 114609v1, Homo sapiens
Type: Loss of function
Gene: TIRAP  TIR domain containing adaptor protein

Variations:
mutations; OmimVar: 606252

Networks:
TLR signaling (nt06517)

Diseases:
Tuberculosis (H00342)

References:
Nejentsev S et al. Analysis of association of the TIRAP (MAL) S180L variant and tuberculosis in three populations. Nat Genet 40:261-2; author reply 262-3 (2008) doi:10.1038/ng0308-261
Hawn TR et al. A polymorphism in Toll-interleukin 1 receptor domain containing adaptor protein is associated with susceptibility to meningeal tuberculosis. J Infect Dis 194:1127-1134 (2006) doi:10.1086/507907
